One subsystem of Published model iJS747, a genome-scale metabolic model of Geobacter sulfurreducens PCA: 1 reaction and 1 gene.
The model file names no subsystems; reactions are grouped by the subsystem or pathway that their identifiers have in BiGG, VMH, KEGG or MetaCyc, so a group may be only a fragment of its pathway.

- atp + btn + h => btamp + ppi in the cytoplasm. biotin-[acetyl-CoA-carboxylase] ligase (EC 6.2.1.11, 6.3.4.10, 6.3.4.11), encoded by GSU1935.

Subsystem: Biotin metabolism